# Epidermolytic palmoplantar keratoderma
KEGG disease H00722
Category: Congenital malformation

Epidermolytic palmoplantar keratoderma (EPPK) is an autosomal dominant dermatosis that presents within the first year of life. Patients have diffuse thickening of the skin on the palms and soles with yellow discoloration and erythematous margins. Mutations are identified in KRT9. Mild form of EPPK is linked to KRT1.

Genes
  (EPPK1) KRT9 (keratin 9)
  (EPPK2) KRT1 (keratin 1)

Pathways
  Cornified envelope formation (hsa04382)

Networks
  Cornified envelope formation (nt06545)

Parent group
  Palmoplantar keratoderma

Classification
  Human diseases in ICD-11 classification > 14 Diseases of the skin > Genetic and developmental disorders affecting the skin > EC20  Genetic disorders of keratinisation
  Pathway-based classification of diseases > Cellular process > nt06545  Cornified envelope formation

Cross-references
  ICD-11: EC20.30
  MeSH: D053546
  OMIM: 144200 620411

References
  Braun-Falco M. Hereditary palmoplantar keratodermas. J Dtsch Dermatol Ges 7:971-84; quiz 984-5 (2009) doi:10.1111/j.1610-0387.2009.07058.x
  Smith F. The molecular genetics of keratin disorders. Am J Clin Dermatol 4:347-64 (2003) doi:10.2165/00128071-200304050-00005
  Sehgal VN et al. Hereditary palmoplantar (epidermolytic) keratoderma: illustration through a familial report. Skinmed 3:323-30; quiz 331-2 (2004) doi:10.1111/j.1540-9740.2004.03243.x
  Reis A et al. Keratin 9 gene mutations in epidermolytic palmoplantar keratoderma (EPPK). Nat Genet 6:174-9 (1994) PMID:7512862 [EPPK1]
  Hatsell SJ et al. Novel splice site mutation in keratin 1 underlies mild epidermolytic palmoplantar keratoderma in three kindreds. J Invest Dermatol 116:606-9 (2001) PMID:11286630 [EPPK2]
